EC 2.1.1.229: tRNA (carboxymethyluridine34-5-O)-methyltransferase (BRENDA)
Reaction: S-adenosyl-L-methionine + carboxymethyluridine34 in tRNA = S-adenosyl-L-homocysteine + 5-(2-methoxy-2-oxoethyl)uridine34 in tRNA
Class: Transferases > Transferring one-carbon groups > Methyltransferases
Synonyms: ABH8, ALKBH8, CmoA, MnmC, Trm9, Trm9-Trm112, Trm9p, TrmC, tRNA methyltransferase 9, YfcK, YML014w
MetaCyc pathways: tRNA methylation (yeast); tRNA-uridine 2-thiolation (cytoplasmic)

Protein:
- Saccharomyces cerevisiae [Guy 2014]
- gene TRM9; Saccharomyces cerevisiae [Chen 2011]
- gene mnmC; Escherichia coli [Kim 2013a]
- Alkbh8 (Q80Y20); Mus musculus [Songe-Moller 2010]
- ALKBH8 (Q96BT7); Homo sapiens [Shimada 2009, Fu 2010]
- cmoA (P76290) (strain MG1655, gene cmoA); Escherichia coli [Byrne 2013]
- mnmC (P77182) (gene JW5380); Escherichia coli [Kitamura 2011]
- mnmC (Q8ZD36) (gene mnmC); Yersinia pestis, Yersinia pestis Kim [Kim 2013b]
- TRM9 (P49957); Saccharomyces cerevisiae [Kalhor 2003, Mazauric 2010, Begley 2007, Jablonowski 2006]

Reaction and mechanism:
- S-adenosyl-L-methionine + carboxymethyluridine34 in tRNA = S-adenosyl-L-homocysteine + 5-(2-methoxy-2-oxoethyl)uridine34 in tRNA (aspects of substrate recognition and catalytic mechanism. overview); Escherichia coli [Kitamura 2011]
- S-adenosyl-L-methionine + carboxymethyluridine34 in tRNA = S-adenosyl-L-homocysteine + 5-(2-methoxy-2-oxoethyl)uridine34 in tRNA (the C-terminal domain catalyzes the FAD-dependent oxidation of the Calpha-N bond in carboxymethylaminomethyl uridine34. The resulting imine intermediate is (presumably) non-enzymatically hydrolyzes to 5-aminomethyl uridine, followed by S-adenosyl Lmethionine-dependent methylation to yield methylaminomethyl uridine34 in the N-terminal domain active site); Yersinia pestis [Kim 2013b]
- S-adenosyl-L-methionine + carboxymethyluridine34 in tRNA = S-adenosyl-L-homocysteine + 5-(2-methoxy-2-oxoethyl)uridine34 in tRNA (the C-terminal domain catalyzes the FAD-dependent oxidation of the Calpha-N bond in carboxymethylaminomethyl uridine34. The resulting imine intermediate is (presumably) non-enzymatically hydrolyzes to 5-aminomethyl uridine, followed by S-adenosyl-L-methionine-dependent methylation to yield methylaminomethyl uridine34 in the N-terminal domain active site); Escherichia coli [Kim 2013a]

Natural substrates and products:
- alternative mechanisms in formation of the 5-carboxymethyluridine34 side chain at wobble position, overview; Saccharomyces cerevisiae [Chen 2011]
- methylaminomethyl modification of uridine or 2-thiouridine (mnm5U34 or mnm5s2U34) at the wobble position of tRNAs specific for glutamate, lysine and arginine are observed in Escherichia coli and allow for specific recognition of codons ending in A or G. In the biosynthetic pathway responsible for this posttranscriptional modification, the bifunctional enzyme MnmC catalyzes the conversion of its hypermodified substrate carboxymethylaminomethyl uridine (cmnm5U34) to mnm5U34. MnmC catalyzes the FAD-dependent oxidative cleavage of carboxymethyl group from cmnm5U34 via an imine intermediate to generate aminomethyl uridine (nm5U34), which is subsequently methylated by S-adenosyl-L-methionine to yield methylaminomethyl uridine (mnm5U34); Escherichia coli, Yersinia pestis, Yersinia pestis Kim [Kim 2013a, Kim 2013b]
- the bifunctional enzyme MnmC catalyzes the two consecutive reactions that convert 5-carboxymethylaminomethyl uridine to 5-methylaminomethyl uridine. The C-terminal domain of MnmC is responsible for the FAD-dependent deacetylation of cmnm5U to 5-aminomethyl uridine, whereas the N-terminal domain catalyzes the subsequent S-adenosyl-L-methionine-dependent methylation of 5-aminomethyl uridine, leading to the final product, 5-methylaminomethyl uridine, coordination of the two consecutive reactions, overview; Escherichia coli [Kitamura 2011]
- S-adenosyl-L-methionine + carboxymethyl-2-thiouridine34 in tRNA -> S-adenosyl-L-homocysteine + 5-(2-methoxy-2-oxoethyl)-2-thiouridine34 in tRNA (Trm9-Trm112, subunit Trm112 is required for the activity, but role of Sc Trm112 in the complex is not for catalysis); Saccharomyces cerevisiae [Guy 2014]
- S-adenosyl-L-methionine + carboxymethylaminomethyl 2-thiouridine34 in tRNAGlu -> S-adenosyl-L-homocysteine + methylaminomethyl 2-thiouridine34 in tRNAGlu + hydroxyacetate; Escherichia coli, Yersinia pestis, Yersinia pestis Kim [Kim 2013a, Kim 2013b]
- S-adenosyl-L-methionine + carboxymethylaminomethyl 2-thiouridine34 in tRNALys -> S-adenosyl-L-homocysteine + methylaminomethyl 2-thiouridine34 in tRNALys + hydroxyacetate; Escherichia coli, Yersinia pestis, Yersinia pestis Kim [Kim 2013a, Kim 2013b]
- S-adenosyl-L-methionine + carboxymethylaminomethyl uridine34 in tRNAArg -> S-adenosyl-L-homocysteine + methylaminomethyl uridine34 in tRNAArg + hydroxyacetate; Escherichia coli, Yersinia pestis, Yersinia pestis Kim [Kim 2013a, Kim 2013b]
- S-adenosyl-L-methionine + carboxymethyluridine34 in tRNA -> S-adenosyl-L-homocysteine + 5-(2-methoxy-2-oxoethyl)uridine34 in tRNA; Saccharomyces cerevisiae, Escherichia coli [Chen 2011, Kitamura 2011]
- S-adenosyl-L-methionine + carboxymethyluridine34 in tRNA -> S-adenosyl-L-homocysteine + 5-(2-methoxy-2-oxoethyl)uridine34 in tRNA (Trm9 methylates the uridine wobble base of tRNAArg(UCU) and tRNAGlU(UUC)); Saccharomyces cerevisiae [Begley 2007]
- S-adenosyl-L-methionine + carboxymethyluridine34 in tRNA -> S-adenosyl-L-homocysteine + 5-(2-methoxy-2-oxoethyl)uridine34 in tRNA (Trm9-Trm112, subunit Trm112 is required for the activity, but role of Sc Trm112 in the complex is not for catalysis); Saccharomyces cerevisiae [Guy 2014]
- S-adenosyl-L-methionine + carboxymethyluridine34 in tRNA -> S-adenosyl-L-homocysteine + 5-(2-methoxy-2-oxoethyl)uridine34 in tRNA (the enzyme catalyzes tRNA methylation to generate 5-methylcarboxymethyl uridine at the wobble position of certain tRNAs, a critical anticodon loop modification linked to DNA damage survival); Homo sapiens [Fu 2010]

Substrates and products:
- recombinant tagged Sc Trm9 protein purified from yeast methylates a saponified tRNA extract, demonstrating that Sc Trm9 is required for formation of the terminal methyl group of mcm5U; Saccharomyces cerevisiae [Guy 2014]
- S-adenosyl-L-methionine + carboxymethyluridine34 in tRNA -> S-adenosyl-L-homocysteine + 5-(2-methoxy-2-oxoethyl)uridine34 in tRNA (ABH8 catalyzes RNA methylation through its methyltransferase domain. ABH8 MT domain alone exhibited weak methylase activity; product: 5-(2-methoxy-2-oxoethyl)uridine i.e. 5-methoxycarboxymethyluridine); Homo sapiens [Fu 2010]
- S-adenosyl-L-methionine + carboxymethyluridine34 in tRNA -> S-adenosyl-L-homocysteine + 5-(2-methoxy-2-oxoethyl)uridine34 in tRNA (Trm9 methylates the uridine wobble base of tRNAGlU(UUC)); Saccharomyces cerevisiae [Jablonowski 2006]
- S-adenosyl-L-methionine + carboxymethyluridine34 in tRNA -> S-adenosyl-L-homocysteine + 5-(2-methoxy-2-oxoethyl)uridine34 in tRNA (residue Arg567 os involved in tRNA substrate recognition); Escherichia coli [Kitamura 2011]
- S-adenosyl-L-methionine + carboxymethyluridine34 in tRNAArg3 -> S-adenosyl-L-homocysteine + 5-(2-methoxy-2-oxoethyl)uridine34 in tRNA; Saccharomyces cerevisiae [Kalhor 2003]
- S-adenosyl-L-methionine + carboxymethyluridine34 in tRNAGlU -> S-adenosyl-L-homocysteine + 5-(2-methoxy-2-oxoethyl)uridine34 in tRNA; Saccharomyces cerevisiae [Kalhor 2003]
- S-adenosyl-S-carboxymethyl-L-homocysteine + 5-methoxyuridine34 in tRNA -> S-adenosyl-L-methionine + uridine 5-oxyacetic acid in tRNA (proposed modification pathway of 5-oxyuridine derivatives, overview); Escherichia coli [Byrne 2013]

Cofactors:
- FAD (required for oxidative cleavage of carboxymethyl group from cmnm5U34, FAD-binding site structure, overview); Escherichia coli, Yersinia pestis [Kim 2013a, Kim 2013b]
- S-adenosyl-L-methionine; Saccharomyces cerevisiae [Guy 2014]
- S-adenosyl-L-methionine (binding site structure, overview); Escherichia coli [Kitamura 2011]
- S-adenosyl-L-methionine (dependent on, the N-terminal MnmC2 domain is composed of residues 1-245 and contains the SAM binding site. The binding pocket is composed of mostly hydrophobic residues, except for Glu101 and Asp178); Escherichia coli, Yersinia pestis [Kim 2013a, Kim 2013b]
- S-adenosyl-S-carboxymethyl-L-homocysteine (i.e. [(3S)-3-amino-3-carboxypropyl]{[(2S,3S,4R,5R)-5-(6-aminopurin-9-yl)-3,4-dihydroxyoxolan-2-yl]methyl}(carboxymethyl)sulfanium, the enzyme contains a cofactor, S-adenosyl-S-carboxymethyl-L-homocysteine (SCM-SAH), in which the donor methyl group is substituted by a carboxymethyl group. The carboxyl moiety forms a salt-bridge interaction with Arg199 that is conserved in a large group of CmoA-related proteins but is not conserved in other S-adenosyl-L-methionine-containing enzymes. The active site contains one molecule cofactor S-adenosyl-S-carboxymethyl-L-homocysteine per monomer, and not S-adenosyl-L-methionine); Escherichia coli [Byrne 2013]

Metals and ions:
- Mg2+ (required); Saccharomyces cerevisiae [Chen 2011]

Activators (+):
- TRM112 (interaction of ALKBH8 with a small accessory protein, TRM112, is required to form a functional tRNA methyltransferase); Mus musculus [Songe-Moller 2010]
- Trm112 p (the presence of Trm112p dramatically improves the methyltransferase activity of Trm9p in vitro); Saccharomyces cerevisiae [Chen 2011]
- Trm112p (when produced in Escherichia coli, Trm112p forms a complex with Trm9p, which renders the latter soluble. This recombinant complex catalyzes the formation of mcm5U34 (5-methoxycarbonylmethyluridine) on tRNA in vitro but not mcm5s2U34 (5-methoxycarbonylmethyl-2-thiouridine)); Saccharomyces cerevisiae [Mazauric 2010]

Function:
- crystal structure of MnmC from the Gram negative bacterium reveals the overall architecture of the enzyme and the relative disposition of the two independent catalytic domains: a Rossmann-fold domain containing the S-adenosyl-L-methionine binding site and an FAD containing domain structurally homologous to glycine oxidase from Bacillus subtilis. The structure of MnmC also reveals the detailed atomic interactions at the interdomain interface and provide spatial restraints relevant to the overall catalytic mechanism; Escherichia coli [Kim 2013a]
- crystal structures of MnmC from two Gram negative bacteria reveal the overall architecture of the enzyme and the relative disposition of the two independent catalytic domains: a Rossmann-fold domain containing the S-adenosyl-L-methionine binding site and an FAD containing domain structurally homologous to glycine oxidase from Bacillus subtilis. The structures of MnmC also reveal the detailed atomic interactions at the interdomain interface and provide spatial restraints relevant to the overall catalytic mechanism; Yersinia pestis [Kim 2013b]
- different catalytic subunits, e.g. Trm9, engage the same partner protein Trm112 to direct different chemical modifications on different residues; Saccharomyces cerevisiae [Guy 2014]
- evolution (comparison of the MnmC2 active sites between Escherichia coli MnmC and Yersinia pestis MnmC, overview. Structural comparison with MnmC2 of Aquifex aeolicus); Escherichia coli, Yersinia pestis [Kim 2013a, Kim 2013b]
- evolution (conservation of Arg199, the key residue of CmoA that stabilizes the negative charge of the carboxyl group of the S-adenosyl-S-carboxymethyl-L-homocysteine cofactor, suggests that these proteins contain the S-adenosyl-S-carboxymethyl-L-homocysteine cofactor instead of S-adenosyl-L-methionine. The equivalent residue in known S-adenosyl-L-methionine-dependent methyltransferases is not conserved); Escherichia coli [Byrne 2013]
- evolution (the mcm5U family of modifications is found only in eukaryotes and is implicated in efficient reading of AGA and AAG codons by tRNAArg (UCU) and tRNAGlu(UUC), respectively in Saccharomyyces cerevisiae. Trm112 partners with several methyltransferases involved in diverse translational processes and has distinct roles in other methyltransferase complexes); Saccharomyces cerevisiae [Guy 2014]
- malfunction (5-methoxycarbonylmethyl-uridine or 5-methoxycarbonylmethyl-2-thiouridine are absent in tRNAs in trm9DELTA or trm112DELTA mutants, while intermediates 5-carbamoylmethyluridine and 5-methoxycarbonylmethyl-2-thiouridine are accumulating); Saccharomyces cerevisiae [Chen 2011]
- malfunction (ABH8 depletion in human cells reduces endogenous levels of 5-methoxycarboxymethyluridine in RNA and increases cellular sensitivity to DNA-damaging agents); Homo sapiens [Fu 2010]
- malfunction (Trm9DELTA mutation causes lack of the 5-methoxycarbonylmethyluridine (mcm5U34) modification in yeast which is associated with sensitivity to DNA damaging agents as well as with sensitivity to aminoglycosides at high temperature and resistance to zymocin-mediated tRNA cleavage and cell death. Mutants encoding Sc Trm9 variants lacking the C-terminal domain required for interaction with Sc Trm112 act as suppressors of zymocin toxicity); Saccharomyces cerevisiae [Guy 2014]
- malfunction (in intact yeast cells, disruption of the TRM9 gene results in the complete loss of the modified wobble bases (5-methylcarbonylmethyluridine in tRNAArg3 and 5-methylcarbonylmethyl-2-thiouridine in tRNAGlu) and increased sensitivity at 37°C to paromomycin, a translational inhibitor. trm9-deletion mutants are hypersensitive to the translational inhibitor paromomycin at elevated temperatures, suggesting the importance of the methyl-esterified bases during heat shock); Saccharomyces cerevisiae [Kalhor 2003]
- malfunction (mcm5U, mcm5Um, and mcm5s2U are detected in total tRNA from wild-type livers but are completely absent from total tRNA from Alkbh8-/- mice. Substantial amounts of cm5U, the putative unmethylated precursor of mcm5U, is detected in total tRNA from Alkbh8-/- mice but not in total tRNA from wild-type mice. Despite the complete loss of all of these uridine modifications, Alkbh8-/- mice appear normal. However, the selenocysteine-specific tRNA is aberrantly modified in the Alkbh8-/- mice, and for the selenoprotein Gpx1, a reduced recoding of the UGA stop codon to selenocysteine is observed); Mus musculus [Songe-Moller 2010]
- malfunction (silencing of ALKBH8 through small interfering RNA transfection reduced reactive oxygen species (ROS) production via down-regulation of NAD(P)H oxidase-1 (NOX-1) and induced apoptosis through subsequent activation of c-jun NH2-terminal kinase (JNK) and p38. Silencing of ALKBH8 significantly suppresses invasion, angiogenesis, and growth of bladder cancers in vivo); Homo sapiens [Shimada 2009]
- malfunction (trm9DELTA cells lacking a tRNA methylase specific for wobble uridine (U34) residues survive zymocin); Saccharomyces cerevisiae [Jablonowski 2006]
- metabolism (MnmC (formally known as YfcK or TrmC) is a bifunctional enzyme responsible for the final two steps of biosynthetic pathway of mnm5s2U in tRNAGlu and tRNALys, and mnm5U in tRNAArg); Escherichia coli, Yersinia pestis [Kim 2013a, Kim 2013b]
- metabolism (Trm9p and Trm112p function together at the final step in formation of 5-methoxycarbonylmethyl-uridine in tRNA by using the intermediate 5-carbamoylmethyluridine as a substrate); Saccharomyces cerevisiae [Chen 2011]
- physiological function (ALKBH8 is an upstream target of NOX-1 and is involved in intracellular ROS generation. ALKBH8/NOX-1 signals function mainly in the acquisition of the aggressive human urothelial carcinoma phenotype); Homo sapiens [Shimada 2009]
- physiological function (ALKBH8-mediated methylation is a prerequisite for the thiolation and 2'-O-ribose methylation that form 5-methoxycarbonylmethyl-2-thiouridine and 5-methoxycarbonylmethyl-2'-O-methyluridine, respectively); Mus musculus [Songe-Moller 2010]
- physiological function (Trm9 prevents cell death via translational enhancement of DNA damage response proteins. Trm9-specific tRNA modifications enhance codon-specific translation elongation and promote increased levels of key damage response proteins); Saccharomyces cerevisiae [Begley 2007]
- physiological function (at position 34, the majority of yeast cytosolic tRNA species that have a uridine are modified to 5-carbamoylmethyluridine, 5-carbamoylmethyl-2'-O-methyluridine, 5-methoxycarbonylmethyl-uridine or 5-methoxycarbonylmethyl-2-thiouridine. The formation of 5-methoxycarbonylmethyl-uridine and 5-carbamoylmethyluridine side chains involves a complex pathway, where the last step in formation of mcm5 is a methyl esterification of 5-carboxymethyl dependent on the Trm9 and Trm112 proteins. Both Trm9 and Trm112 are required for the last step in formation of 5-methoxycarbonylmethyl side chains at wobble uridines); Saccharomyces cerevisiae [Chen 2011]
- physiological function (posttranscriptional modifications of bases within the tRNA anticodon significantly affect the decoding system, uridines at the wobble position U34 of some tRNAs are modified to 5-methyluridine derivatives. These xm5U34-containing tRNAs read codons ending with A or G, whereas tRNAs with the unmodified U34 are able to read all four synonymous codons of a family box); Escherichia coli [Kitamura 2011]
- physiological function (required for wobble uridine modification and DNA damage survival); Homo sapiens [Fu 2010]
- physiological function (uridine at position 34 of bacterial transfer RNAs is commonly modified to uridine-5-oxyacetic acid (cmo5U) to increase the decoding capacity. The protein CmoA is involved in the formation of cmo5U); Escherichia coli [Byrne 2013]

Expression:
- down-regulated (DNA-damaging agents induce ABH8 expression in an ATM(central DNA damage kinase)-dependent manner); Homo sapiens [Fu 2010]

Source tissue:
- urothelial carcinoma cell; Homo sapiens [Shimada 2009]

Variants:
- R618A (the mutation abolishes the activity of MnmC); Escherichia coli [Kitamura 2011]

Subunits:
- ALKBH8 and TRM112 form a functional tRNA methyltransferase complex (Trm112 is an accessory protein required for several methyltransferases); Mus musculus [Songe-Moller 2010]
- different catalytic subunits engage the same partner protein Trm112 to direct different chemical modifications on different residues; Saccharomyces cerevisiae [Guy 2014]
- methyltransferase domain MnmC2 domain adopts the canonical class I methyltransferase fold; Escherichia coli [Kitamura 2011]
- dimer (2 x 52500, gel filtration, mass spectrometry, and crystal structure analysis, 2 * 55600, about, sequence calculation. There are two molecules of CmoA present in the asymmetric unit, both molecules of CmoA contain the novel derivative S-adenosyl-S-carboxymethyl-L-homocysteine, the two molecules adopt the same conformation); Escherichia coli [Byrne 2013]
- heterodimer (the enzyme is formed by catalytic subunit Trm9 and regulatory subunit Trm112); Saccharomyces cerevisiae [Guy 2014]
- monomer (enzyme MnmC is monomeric in solution); Escherichia coli, Yersinia pestis [Kim 2013a, Kim 2013b]

Molecular weight:
- 55600 Da (2 x 52500, gel filtration, mass spectrometry, and crystal structure analysis, 2 * 55600, about, sequence calculation. There are two molecules of CmoA present in the asymmetric unit, both molecules of CmoA contain the novel derivative S-adenosyl-S-carboxymethyl-L-homocysteine, the two molecules adopt the same conformation); Escherichia coli [Byrne 2013]

pH optimum:
- 7.5 (assay at); Mus musculus, Saccharomyces cerevisiae [Songe-Moller 2010, Chen 2011]

Temperature optimum:
- 25 °C (assay at); Homo sapiens [Fu 2010]
- 37 °C (assay at); Mus musculus, Saccharomyces cerevisiae [Songe-Moller 2010, Chen 2011]

Crystal structure:
- purified enzyme in complex with cofactors S-adenosyl-L-methionine and FAD or in complex with FAD alone, sitting drop vapor diffusion method, 21°C, by mixing 0.001 ml of 10 mg/ml protein with 0.001 ml of reservoir solution containing 0.1 M HEPES, pH 7.0, and 30% v/v Jeffamine ED-2001 reagent, X-ray diffraction structure determination and analysis at 2.3 A resolution; Yersinia pestis [Kim 2013b]
- purified enzyme in complex with cofactors S-adenosyl-L-methionine and FAD, sitting drop vapor diffusion method, 21°C, by mixing 0.001 ml of 10 mg/ml protein with 0.001 ml of reservoir solution containing 1.8 M tri-ammonium citrate, pH 7.0 and 0.5% ethyl acetate, X-ray diffraction structure determination and analysis at 2.3 A resolution; Escherichia coli [Kim 2013a]
- purified MnmC containing FAD, sitting drop method, the optimal reservoir solution contains 100 mM Bis-Tris, pH 5.5, containing 25% w/v PEG3350, 250 mM ammonium sulfate, and 10 mM hexamine cobalt(III) chloride, 5 days, X-ray diffraction structure determination and analysis at 3.0 A resolution; Escherichia coli [Kitamura 2011]
- purified recombinant detagged enzyme, sitting drop vapour diffusion method, mixing of 100 nl of 20 mg/ml protein in 200 mM NaCl, and 20 mM Tris, pH 7.5, with 100 nl of precipitation solution containing 0.3 M diethylene glycol, 0.3 M triethylene glycol, 0.3 M tetraethylene glycol, 0.3 M pentaethylene glycol, 0.1 M MOPS/HEPES-Na, pH 7.5, 12.5% w/v PEG 1000, 12.5% w/v PEG 3350, 12.5% w/v MPD, 5 h, X-ray diffraction structure determination and analysis at 1.73 A resolution, molecular replacement using the structure of Haemophilus influenzae YecO, PDB ID 1im8, chain B; Escherichia coli [Byrne 2013]

Cloning:
- co-expression of His-tagged Trm9p with untagged Trm112p in Escherichia coli strain BL21(DE3)pLysS, Trm9p/Trm112p complex formation; Saccharomyces cerevisiae [Chen 2011]
- expression in Escherichia coli; Mus musculus [Songe-Moller 2010]
- expression of GST-Trm9 fusion protein in Escherichia coli DH5alpha cells; Saccharomyces cerevisiae [Kalhor 2003]
- gene cmoA, recombinant expression of N-terminally His-tagged enzyme in Escherichia coli strain Rosetta pLysS (DE3); Escherichia coli [Byrne 2013]
- gene JW5380, expression of wild-type and selenomethinone-labeled MnmC in Escherichia coli strains Rosetta2(DE3) and B834(DE3), respectively; Escherichia coli [Kitamura 2011]
- gene mnmC, recombinant expression of N-terminally His6-tagged enzyme in Escherichia coli strain BL21(DE3); Escherichia coli [Kim 2013a]
- gene mnmC, recombinant expression of N-terminally His6-tagged enzyme in Escherichia coli strain BL21(DE3), expression of selenomethionine-labeled enzyme in Escherichia coli strain B834; Yersinia pestis [Kim 2013b]
- the FLAG-tagged-ABH8 coding region is cloned into the pBABEpuro or pBABEhygro retroviral vector. HeLa S3 cells are infected with retrovirus; Homo sapiens [Fu 2010]

Purification:
- co-purification of His-tagged Trm9p with untagged Trm112p as a complex from Escherichia coli strain BL21(DE3)pLysS by nickel affinity chromatography; Saccharomyces cerevisiae [Chen 2011]
- recombinant His-tagged enzyme from Escherichia coli strain Rosetta pLysS (DE3) by nickel affinity chromatography and gel filtration, followed by cleavage of the N-terminal His6-tag with rhinovirus 3C protease and another step of nickel affinity chromatography to remove the tag; Escherichia coli [Byrne 2013]
- recombinant N-terminally His6-tagged enzyme from Escherichia coli strain BL21(DE3) by nickel affinity chromatography, tag cleavage with thrombin , and again nickel adffinity chromatography for tag removal, followed by gel filtration; Escherichia coli [Kim 2013a]
- recombinant N-terminally His6-tagged wild-type and selenomethionine-labeled enzyme from Escherichia coli strains by nickel affinity chromatography, tag cleavage with enterokinase, and again nickel adffinity chromatography for tag removal, followed by gel filtration; Yersinia pestis [Kim 2013b]
- recombinant wild-type and selenomethinone-labeled enzymes from Escherichia coli by ultracentrifugation, anion exchange and hydrophobic interaction chromatography, another step of anion exchange chromatography and gel filtration; Escherichia coli [Kitamura 2011]

Application:
- medicine (transurethral injection of ALKBH8 small interfering RNA (siRNA) offers promise as a new therapeutic strategy for bladder cancer); Homo sapiens [Shimada 2009]

Names used:
- ABH8; Homo sapiens [Fu 2010]
- ALKBH8; Homo sapiens, Mus musculus [Shimada 2009, Songe-Moller 2010]
- CmoA; Escherichia coli [Byrne 2013]
- MnmC; Escherichia coli, Yersinia pestis [Kitamura 2011, Kim 2013a, Kim 2013b]
- Trm9; Saccharomyces cerevisiae [Kalhor 2003, Begley 2007, Jablonowski 2006, Guy 2014]
- Trm9-Trm112; Saccharomyces cerevisiae [Guy 2014]
- Trm9p; Saccharomyces cerevisiae [Mazauric 2010, Chen 2011]
- TrmC; Escherichia coli, Yersinia pestis [Kim 2013a, Kim 2013b]
- tRNA methyltransferase 9; Saccharomyces cerevisiae [Begley 2007]
- YfcK; Escherichia coli, Yersinia pestis [Kim 2013a, Kim 2013b]
- YML014w; Saccharomyces cerevisiae [Kalhor 2003]

References:
[Kalhor 2003] Kalhor, H.R.; Clarke, S. Novel methyltransferase for modified uridine residues at the wobble position of tRNA (2003), Mol. Cell. Biol., 23, 9283-9292.
[Shimada 2009] Shimada, K.; Nakamura, M.; Anai, S.; de Velasco, M.; Tanaka, M.; Tsujikawa, K.; Ouji, Y.; Konishi, N. A novel human AlkB homologue, ALKBH8, contributes to human bladder cancer progression (2009), Cancer Res., 69, 3157-3164.
[Mazauric 2010] Mazauric, M.H.; Dirick, L.; Purushothaman, S.K.; Björk, G.R.; Lapeyre, B. Trm112p is a 15-kDa zinc finger protein essential for the activity of two tRNA and one protein methyltransferases in yeast (2010), J. Biol. Chem., 285, 18505-18515.
[Songe-Moller 2010] Songe-Moller, L.; van den Born, E.; Leihne, V.; Vagbo C.B.; Kristoffersen, T.; Krokan, H.E.; Kirpekar, F.; Falnes, P.O.; Klungland, A. Mammalian ALKBH8 possesses tRNA methyltransferase activity required for the biogenesis of multiple wobble uridine modifications implicated in translational decoding (2010), Mol. Cell. Biol., 30, 1814-1827.
[Fu 2010] Fu, D.; Brophy, J.A.; Chan, C.T.; Atmore, K.A.; Begley, U.; Paules, R.S.; Dedon, P.C.; Begley, T.J.; Samson, L.D. Human AlkB homolog ABH8 is a tRNA methyltransferase required for wobble uridine modification and DNA damage survival (2010), Mol. Cell. Biol., 30, 2449-2459.
[Begley 2007] Begley, U.; Dyavaiah, M.; Patil, A.; Rooney, J.P.; DiRenzo, D.; Young, C.M.; Conklin, D.S.; Zitomer, R.S.; Begley, T.J. Trm9-catalyzed tRNA modifications link translation to the DNA damage response (2007), Mol. Cell, 28, 860-870.
[Jablonowski 2006] Jablonowski, D.; Zink, S.; Mehlgarten, C.; Daum, G.; Schaffrath, R. tRNAGlu wobble uridine methylation by Trm9 identifies Elongator's key role for zymocin-induced cell death in yeast (2006), Mol. Microbiol., 59, 677-688.
[Chen 2011] Chen, C.; Huang, B.; Anderson, J.T.; Bystroem, A.S. Unexpected accumulation of ncm5U and ncm5S2U in a trm9 mutant suggests an additional step in the synthesis of mcm5U and mcm5S2U (2011), PLoS ONE, 6, e20783.
[Kitamura 2011] Kitamura, A.; Sengoku, T.; Nishimoto, M.; Yokoyama, S.; Bessho, Y. Crystal structure of the bifunctional tRNA modification enzyme MnmC from Escherichia coli (2011), Protein Sci., 20, 1105-1113.
[Byrne 2013] Byrne, R.T.; Whelan, F.; Aller, P.; Bird, L.E.; Dowle, A.; Lobley, C.M.; Reddivari, Y.; Nettleship, J.E.; Owens, R.J.; Antson, A.A.; Waterman, D.G. S-Adenosyl-S-carboxymethyl-L-homocysteine: a novel cofactor found in the putative tRNA-modifying enzyme CmoA (2013), Acta Crystallogr. Sect. D, 69, 1090-1098.
[Kim 2013a] Kim, J.; Almo, S.C. Structural basis for hypermodification of the wobble uridine in tRNA by bifunctional enzyme MnmC (2013), BMC Struct. Biol., 13, 5.
[Kim 2013b] Kim, J.; Almo, S.C. Structural basis for hypermodification of the wobble uridine in tRNA by bifunctional enzyme MnmC (2013), BMC Struct. Biol., 13, 5-5.
[Guy 2014] Guy, M.P.; Phizicky, E.M. Two-subunit enzymes involved in eukaryotic post-transcriptional tRNA modification (2014), RNA Biol., 11, 1608-1618.